L-lysine degradation IX

Source: MetaCyc pathway diagram

Identifier: PWY-5324

Processes:
1. pyruvate + lys => allysine + ala
   catalysed by: Lys-AT (needs or is activated by PLP) (inhibited by Hg2+, hydroxylamine, Mn2+, p-chloromercuribenzoate, Cu2+, Co2+, Fe2+)
2. allysine => 1-piperideine 6-carboxylate + H2O + H+
